Regulon: GlpR regulon
Organism: Desulfovibrio magneticus RS-1
Source: RegPrecise 3
Regulator type: Transcription factor
Size: 4 genes in 1 operons
Method: comparative genomics reconstruction; positions are relative to the first gene's start codon
Biological process: Glycerol utilization
Effector: Glycerol 3-phosphate
Regulator family: DeoR
Regulator locus tag: DMR_27700
Regulog: GlpR - Desulfovibrionales

Regulated operons:
- glpR-glpD-glpF-glpK. Site: CATAACAATTGTACTC at -71 (score 4.4). Genes: glpR (DMR_27700): Glycerol utilization transcriptional regulator, DeoR family; glpD (DMR_27710): Aerobic glycerol-3-phosphate dehydrogenase (EC 1.1.5.3); glpF (DMR_27720): Glycerol uptake facilitator protein; glpK (DMR_27730): Glycerol kinase (EC 2.7.1.30).
